MNXR139280: 2-hydroxy-4-oxobutane-1,2,4-tricarboxylate 2,3-hydro-lyase

Reaction: (2S)-2-hydroxy-4-oxobutane-1,2,4-tricarboxylate (MNXM1522) = (1E)-4-oxobut-1-ene-1,2,4-tricarboxylate (MNXM162444) + H2O (WATER)
Mass and charge balanced.
Compounds:
- (2S)-2-hydroxy-4-oxobutane-1,2,4-tricarboxylate (MNXM1522; chebi:142706), C7H5O8, charge -3, SMILES O=C([O-])C[C@@](O)(CC(=O)C(=O)[O-])C(=O)[O-]
- (1E)-4-oxobut-1-ene-1,2,4-tricarboxylate (MNXM162444; chebi:57471), C7H3O7, charge -3, SMILES O=C([O-])/C=C(\CC(=O)C(=O)[O-])C(=O)[O-]
- H2O (WATER; mnx:WATER), H2O, charge 0, SMILES [H]O[H]
EC numbers: 4.2.1.83 (4-oxalmesaconate hydratase)

The same reaction in each source database:
- KEGG R04478 (2-hydroxy-4-oxobutane-1,2,4-tricarboxylate 2,3-hydro-lyase): 4-Carboxy-4-hydroxy-2-oxoadipate <=> (1E)-4-Oxobut-1-ene-1,2,4-tricarboxylate + H2O
- ModelSEED rxn03089 (2-hydroxy-4-oxobutane-1,2,4-tricarboxylate 2,3-hydro-lyase; 2-Hydroxy-4-oxobutane-1,2,4-tricarboxylate 2,3-hydro-lyase; R04478): 4-Carboxy-4-hydroxy-2-oxoadipate = H2O + 4-Oxalomesaconate
